Putative uncharacterized protein DKFZp686I0955 (gene DKFZp686I0955, UniProt Q5HYC3, HMDBP09434)

Organism: Homo sapiens
Type: enzyme
EC: 7.2.2.10
Location: Cytoplasmic
General function: Involved in ATP binding
Domains: Hydrolase (PF00702), E1-E2_ATPase (PF00122), Cation_ATPase_C (PF00689), Cation_ATPase_N (PF00690)

Associated metabolites
Calcium; Adenosine triphosphate; ADP; Phosphate; Water

Gene Ontology
Component: cell part; membrane; membrane part; intrinsic to membrane; integral to membrane
Function: binding; catalytic activity; hydrolase activity; nucleoside binding; purine nucleoside binding; adenyl nucleotide binding; adenyl ribonucleotide binding; atp binding; transporter activity; hydrolase activity, acting on acid anhydrides; transmembrane transporter activity; substrate-specific transmembrane transporter activity; ion transmembrane transporter activity; cation transmembrane transporter activity; inorganic cation transmembrane transporter activity; atpase activity, coupled to transmembrane movement of ions; atpase activity, coupled to transmembrane movement of ions, phosphorylative mechanism; hydrolase activity, acting on acid anhydrides, catalyzing transmembrane movement of substances; di-, tri-valent inorganic cation transmembrane transporter activity; calcium ion transmembrane transporter activity; calcium-transporting atpase activity
Process: metabolic process; nitrogen compound metabolic process; cellular nitrogen compound metabolic process; nucleobase, nucleoside, nucleotide and nucleic acid metabolic process; nucleobase, nucleoside and nucleotide metabolic process; nucleoside phosphate metabolic process; nucleotide metabolic process; purine nucleotide metabolic process; purine nucleotide biosynthetic process; purine nucleoside triphosphate biosynthetic process; purine ribonucleoside triphosphate biosynthetic process; establishment of localization; transport; ion transport; cation transport; atp biosynthetic process; di-, tri-valent inorganic cation transport; divalent metal ion transport; calcium ion transport